Bacterial oxalate-degrading pathways assessed in the current study
Metagenomic and phylogenetic analyses reveal gene-level selection constrained by bacterial phylogeny, surrounding oxalate metabolism in the gut microbiota. Sromona D. Mukherjee, et al. mSphere. 2025 Jun;10(6). PMC12188714, F1

The bacterial oxalate-degrading pathways assessed in the current study. The by-products of each pathway are labeled with the downstream metabolic pathways that they could be a substrate for (color-coded). Right—downstream metabolic pathways that can utilize oxalate metabolism by-products and the by-products of those pathways
